Organism: Homo sapiens

Steps:

(1) Binding
G alpha i_GTP [plasma membrane] + adenylate cyclase [integral component of plasma membrane] → adenylate cyclase:G alpha i_GTP [plasma membrane]
Where:
  G alpha i_GTP = complex of GTP, G alpha i
  G alpha i: any of GNAI1, GNAI2
  adenylate cyclase: any of ADCY5, ADCY7, ADCY1, ADCY9, ADCY6, ADCY10, ADCY8, ADCY4, ADCY2, ADCY3
  adenylate cyclase:G alpha i_GTP = complex of adenylate cyclase, G alpha i_GTP
References, PMID: 14734786

Participating genes (12): ADCY1, ADCY10, ADCY2, ADCY3, ADCY4, ADCY5, ADCY6, ADCY7, ADCY8, ADCY9, GNAI1, GNAI2

Name of the pathway: Adenylate cyclase inactivation signaling ( GPCR signaling (pertussis toxin) )
INOH (Pathway Commons 12) P90

References, PMID: 14734786